Operon: rirA-rfaQGPSBIJYZ-waaU
Species: Escherichia coli K-12 MG1655
Database: RegulonDB 14.5
Location: 3798239-3808238, reverse strand
Promoter sequences: the transcription start is the capital letter

Genes in order:
1. rirA (b4760): small regulatory RNA RirA
2. waaQ (b3632): lipopolysaccharide core heptosyltransferase 3
3. waaG (b3631): lipopolysaccharide glucosyltransferase I
4. waaP (b3630): lipopolysaccharide core heptose (I) kinase
5. waaS (b3629): lipopolysaccharide core biosynthesis protein WaaS
6. waaB (b3628): UDP-D-galactose:(glucosyl)lipopolysaccharide-1,6-D-galactosyltransferase
7. waaO (b3627): UDP-D-glucose:(glucosyl)LPS α-1,3-glucosyltransferase
8. waaJ (b3626): UDP-glucose:(glucosyl)LPS α-1,2-glucosyltransferase
9. waaY (b3625): lipopolysaccharide core heptose (II) kinase
10. waaZ (b3624): lipopolysaccharide core biosynthesis protein WaaZ
11. waaU (b3623): putative ADP-heptose:LPS heptosyltransferase 4

Transcription units:
- waaZ, waaU, from promoter waaZp. Weak evidence.
- waaY, waaZ, from promoter waaYp (sigma70), start -171 from waaY, sequence aactaaaccgtggcacaaatgggcaatttatccatcggtaaaatactataaaatagctttAgaaaattccccctggaaaga; activated by SoxS, MarA, Rob. Strong evidence, PMID 19376854, 33329496.
- rirA, waaQ, waaG, waaP, waaS, waaB, waaO, waaJ, waaY, waaZ, waaU, from promoter rirAp (sigma70), start 0 from rirA, sequence attttgtgtataaaaatcattcgggtcggattgctgcgaaagaaatgatacactagcacgTcaaagtaagtgcgttatcag. Unrated evidence, PMID 1348243, 1385388, 1624462.
- waaQ, waaG, waaP, waaS, waaB, waaO, waaJ, waaY, waaZ, waaU, from promoter waaQp, start -82 from waaQ, sequence cgtcaaagtaagtgcgttatcagtattcaggtagctgttgagcctggggcggtagcgtgcTtttttctgcttaacttaacc. Unrated evidence, PMID 1348243, 1385388, 1624462, 35258322.
